Regulated operon: mcpB
Species: Bacillus subtilis 168
Database: DBTBS 4.1

Genes
Genes Synonyms Direction Genome position Function COG ID
mcpB
- 3210445..3212433 COG0840NT

Operon evidence: Genome analysis
Reference: Hanlon DW & Ordal GW (1994)

Promoters

Binding factor Regulation Location Absolute position Binding seq.(cis-element) Experimental evidence
SigD Promoter ND 3212454..3212497 TTTTATTTTAAAACTTTTTTAAGCAGCCGATATATACTGTATCA Hanlon DW & Ordal GW (1994): HM

Terminator

Terminator sequence Absolute position Position from stop codon Free energy [kcal/mol] Downstream of
AAAAACAGCGCTATCAAAGCGCTGTTTTTTTATATGGTA
     >>>>>>>     <<<<<<<
3210415..3210433
12..30
-13.3
mcpB
